tris(2-carboxyethyl)phosphine
Homo sapiens, Comparative Toxicogenomics Database, MeSH C080938

Tris(2-carboxyethyl)phosphine affects the folding of protein:
- AS3MT (PMID 22955273)

Tris(2-carboxyethyl)phosphine results in increased reduction of protein:
- AS3MT (PMID 25349987)

Tris(2-carboxyethyl)phosphine results in decreased oxidation of protein:
- CRYGD (PMID 30242128)

Interactions in context:
- tris(2-carboxyethyl)phosphine promotes the reaction [AS3MT protein binds to and results in increased methylation of arsenite] (PMID 25349987)
- tris(2-carboxyethyl)phosphine promotes the reaction [AS3MT protein binds to S-Adenosylmethionine] (PMID 22955273)
- tris(2-carboxyethyl)phosphine promotes the reaction [AS3MT protein results in increased chemical synthesis of dimethylarsinous acid] (PMID 22955273)
- tris(2-carboxyethyl)phosphine promotes the reaction [AS3MT protein results in increased chemical synthesis of methylarsonite] (PMID 22955273)
- tris(2-carboxyethyl)phosphine promotes the reaction [AS3MT protein results in increased methylation of arsenite] (PMID 22955273)
- [tris(2-carboxyethyl)phosphine results in decreased oxidation of CRYGD protein] which results in decreased oxidation of CRYGD mRNA mutant form (PMID 30242128, 30242128)
- tris(2-carboxyethyl)phosphine inhibits the reaction [Cadmium promotes the reaction [MTF1 protein binds to MTF1 protein]] (PMID 22057392)
- tris(2-carboxyethyl)phosphine inhibits the reaction [Copper promotes the reaction [MTF1 protein binds to MTF1 protein]] (PMID 22057392)
- [tris(2-carboxyethyl)phosphine co-treated with Edetic Acid] inhibits the reaction [Copper results in decreased activity of NEIL1 protein] (PMID 20622253)
- tris(2-carboxyethyl)phosphine inhibits the reaction [Hydrogen Peroxide results in decreased activity of NEIL1 protein] (PMID 20622253)
- tris(2-carboxyethyl)phosphine inhibits the reaction [chromium hexavalent ion results in increased oxidation of TXN protein] (PMID 19703554)
- tris(2-carboxyethyl)phosphine inhibits the reaction [sodium chromate(VI) results in increased oxidation of TXN protein] (PMID 19135121)
- tris(2-carboxyethyl)phosphine inhibits the reaction [chromium hexavalent ion results in increased oxidation of TXN2 protein] (PMID 19703554)

Effects on cell and tissue processes:
- tris(2-carboxyethyl)phosphine results in increased negative regulation of monooxygenase activity, in Microsomes, Liver (PMID 28726718)
- [tris(2-carboxyethyl)phosphine results in increased negative regulation of monooxygenase activity] which results in decreased oxidation of Mephenytoin, in Microsomes, Liver (PMID 28726718)
- [[tris(2-carboxyethyl)phosphine results in increased negative regulation of monooxygenase activity] which results in decreased oxidation of Mephenytoin] which results in decreased chemical synthesis of 4-hydroxymephenytoin, in Microsomes, Liver (PMID 28726718)
- [tris(2-carboxyethyl)phosphine results in increased negative regulation of monooxygenase activity] which results in decreased oxidation of Midazolam, in Microsomes, Liver (PMID 28726718)
- [[tris(2-carboxyethyl)phosphine results in increased negative regulation of monooxygenase activity] which results in decreased oxidation of Midazolam] which results in decreased chemical synthesis of 1-hydroxymethylmidazolam, in Microsomes, Liver (PMID 28726718)
- [tris(2-carboxyethyl)phosphine results in increased negative regulation of monooxygenase activity] which results in decreased oxidation of Tacrine, in Microsomes, Liver (PMID 28726718)
- [[tris(2-carboxyethyl)phosphine results in increased negative regulation of monooxygenase activity] which results in decreased oxidation of Tacrine] which results in decreased chemical synthesis of velnacrine, in Microsomes, Liver (PMID 28726718)
- [tris(2-carboxyethyl)phosphine results in increased negative regulation of monooxygenase activity] which results in decreased oxidation of Testosterone, in Microsomes, Liver (PMID 28726718)
- [[tris(2-carboxyethyl)phosphine results in increased negative regulation of monooxygenase activity] which results in decreased oxidation of Testosterone] which results in decreased chemical synthesis of 6 beta-hydroxytestosterone, in Microsomes, Liver (PMID 28726718)
- [tris(2-carboxyethyl)phosphine results in increased negative regulation of monooxygenase activity] which results in decreased oxidation of Warfarin, in Microsomes, Liver (PMID 28726718)
- [[tris(2-carboxyethyl)phosphine results in increased negative regulation of monooxygenase activity] which results in decreased oxidation of Warfarin] which results in decreased chemical synthesis of 7-hydroxywarfarin, in Microsomes, Liver (PMID 28726718)
- [[tris(2-carboxyethyl)phosphine results in decreased oxidation of CRYGD protein] which results in decreased oxidation of CRYGD mRNA mutant form] which results in increased negative regulation of protein homooligomerization, in Cell-Free System (PMID 30242128)
- tris(2-carboxyethyl)phosphine results in increased positive regulation of monooxygenase activity, in Microsomes, Liver (PMID 28726718)
- [tris(2-carboxyethyl)phosphine results in increased positive regulation of monooxygenase activity] which results in increased oxidation of Dextromethorphan, in Microsomes, Liver (PMID 28726718)
- [[tris(2-carboxyethyl)phosphine results in increased positive regulation of monooxygenase activity] which results in increased oxidation of Dextromethorphan] which results in increased chemical synthesis of Dextrorphan, in Microsomes, Liver (PMID 28726718)
